# Topotecan hydrochloride (USAN)
KEGG drug D02168
Also called: Nogitecan hydrochloride (JAN); Hycamtin (TN); Potactasol (TN)

Properties
* Formula: C23H23N3O5. HCl
* Exact mass: 457.1404
* Mol weight: 457.90

Efficacy
* Antineoplastic, Topoisomerase I inhibitor

Diseases
* Small cell lung cancer
* Ovarian cancer
* Cervical cancer

Targets
* TOP1

Metabolism
* Transporter: ABCB1, ABCG2, ABCC4

Class
* Antineoplastic
* DG01529  Topoisomerase inhibitor
* DG01526  Topoisomerase I inhibitor
* Transporter substrate
* DG01665  ABCB1 substrate
* DG02920  ABCC4 substrate
* DG01913  ABCG2 substrate

Classification
* Anatomical Therapeutic Chemical (ATC) classification > L ANTINEOPLASTIC AND IMMUNOMODULATING AGENTS > L01 ANTINEOPLASTIC AGENTS > L01C PLANT ALKALOIDS AND OTHER NATURAL PRODUCTS > L01CE Topoisomerase 1 (TOP1) inhibitors > L01CE01 Topotecan
* USP drug classification > Antineoplastics > Molecular Target Inhibitors > Topoisomerase Inhibitors > Topotecan
* Therapeutic category of drugs in Japan > 4  Agents affecting cellular function > 42  Antineoplastics > 424  Plant extract preparations > 4240  Plant extract preparations
* Drug groups > Antineoplastic > DG01529  Topoisomerase inhibitor > DG01526  Topoisomerase I inhibitor > DG00725  Topotecan
* Drug groups > Transporter substrate > DG01665  ABCB1 substrate > DG00725  Topotecan
* Drug groups > Transporter substrate > DG02920  ABCC4 substrate > DG00725  Topotecan
* Drug groups > Transporter substrate > DG01913  ABCG2 substrate > DG00725  Topotecan
* Target-based classification of drugs > Enzymes > Isomerases (EC5) > DNA topoisomerase > TOP1
* New drug approvals in Europe [br08329.html] > European public assessment reports (EPAR) authorised medicine
* New drug approvals in Japan [br08318.html] > Drugs with new active ingredients
* Drug metabolizing enzymes and transporters [br08309.html] > Drug transporters

Comment
* Camptothecin derivative
* Therapeutic category: 4240
* ATC code: L01CE01
* Chemical structure group: DG00725
* Product (DG00725): D02168<JP/US>

Cross-references
* CAS: 119413-54-6
* PubChem: 7849229
* LigandBox: D02168
* NIKKAJI: J2.173.467E
